Compound: N-Acetyldemethylphosphinothricin
KEGG compound C17949
Also called: N-Adpt

[Properties]
* Formula: C6H12NO5P
* Exact mass: 209.0453
* Mol weight: 209.14

[Reactions]
* Demethylphosphinothricin + Acetyl-CoA <=> N-Acetyldemethylphosphinothricin + CoA (R08871, EC 2.3.1.183)
* N-Acetyldemethylphosphinothricin + 2 L-Alanine + 3 ATP + H2O <=> N-Acetyldemethylphosphinothricin tripeptide + 3 AMP + 3 Diphosphate (R08872)
* N-Acetyldemethylphosphinothricin + Methylcobalamin + S-Adenosyl-L-methionine + H+ + e- <=> N-Acetylphosphinothricin + Cob(II)alamin + 5'-Deoxyadenosine + L-Methionine (R08873, EC 2.1.1.326)
* 2 S-Adenosyl-L-methionine + N-Acetyldemethylphosphinothricin + Reduced acceptor <=> S-Adenosyl-L-homocysteine + 5'-Deoxyadenosine + L-Methionine + N-Acetylphosphinothricin + Acceptor (R13411, EC 2.1.1.326)
* Methylcobalamin + N-Acetyldemethylphosphinothricin + S-Adenosyl-L-methionine <=> Vitamin B12 + N-Acetylphosphinothricin + 5'-Deoxyadenosine + L-Methionine (R13412, EC 2.1.1.326)

[Pathways]
* Phosphonate and phosphinate metabolism (map00440)
* Biosynthesis of secondary metabolites (map01110)

[Cross-references]
* CAS: 135093-66-2
* PubChem: 96024170
* ChEBI: 81405
